ADIG (adipogenin)
Signalling relations curated in SPIKE. Organism: Homo sapiens.

Interacts with: NCOA1 [PMID 17474147]